L-serine biosynthesis I

Organisms with evidence: Arabidopsis thaliana
Source: PlantCyc 17.0

Identifier: SERSYN-PWY
Pathway class: L-serine Biosynthesis
Linked pathways: L-serine -> L-tryptophan biosynthesis -> glycine biosynthesis -> L-cysteine biosynthesis I; 3-phospho-D-glycerate -> glycolysis I (from glucose 6-phosphate)
References: PMID 11354602

Summary:
Serine biosynthesis in plants proceeds by two pathways, the so called phosphorylated pathway and the glycolate pathway. In the phosphorylated pathway (depicted here), serine is derived from 3-phosphoglycerate, an intermediate of glycolysis. This pathway also operates in bacteria, yeast, and animals. In the glycolate pathway, which is part of photorespiration (photorespiration), serine is derived from glycolate via glycine. The glycolate pathway dominates in the photosynthetic tissues. Most of the serine produced in this pathway continues with the photorespiration pathway and is returned to Calvin cycle via hydroxypyruvate and glycerate. The phosphorylated pathway is thought to contribute to serine biosynthesis in the dark and in non-photosynthetic tissues. Genes of the phosphorylated pathway are upregulated by high salinity, flood and cold. It indicates that the phosphorylated pathway is also important in supplying serine under environmental stresses.

Reaction steps:
1. 3-phospho-D-glycerate + NAD+ <=> H+ + 3-phosphooxypyruvate + NADH (EC 1.1.1.95; PGLYCDEHYDROG-RXN)
   enzyme: 3-phosphoglycerate dehydrogenase [Arabidopsis thaliana], encoded by AT1G17745
2. L-glutamate + 3-phosphooxypyruvate <=> O-phospho-L-serine + 2-oxoglutarate (EC 2.6.1.52; PSERTRANSAM-RXN)
   enzyme: phosphoserine aminotransferase [Arabidopsis thaliana], encoded by AT4G35630; evidence: PMID 9881164. Note: Phosphoserine aminotransferase (PSAT) is encoded by a single copy gene in Arabidopsis. The identity of the cDNA clone was confirmed by functional complementation of an E. coli auxotrophic mutant lacking the PSAT locus.
3. O-phospho-L-serine + H2O => L-serine + phosphate (EC 3.1.3.3; RXN0-5114)
   enzyme: 3-phosphoserine phosphatase [Arabidopsis thaliana], encoded by AT1G18640

Genes (3): AT1G17745, AT4G35630, AT1G18640
